INTS1 (integrator complex subunit 1)
Signalling relations curated in SPIKE. Organism: Homo sapiens.

Interacts with: DEAF1 (Y2H) [PMID 16169070]; SPN (Y2H) [PMID 16169070]